Etilefrine
Homo sapiens, Comparative Toxicogenomics Database, MeSH D005039

Interactions in context:
- Etilefrine inhibits the reaction [SLC22A1 protein results in increased transport of 1-Methyl-4-phenylpyridinium] (PMID 16263091)
- Etilefrine inhibits the reaction [SLC22A2 protein results in increased transport of 1-Methyl-4-phenylpyridinium] (PMID 16263091)
- Etilefrine inhibits the reaction [SLC22A3 protein results in increased transport of 1-Methyl-4-phenylpyridinium] (PMID 16263091)
- SLC22A3 protein results in increased uptake of Etilefrine (PMID 16263091)
